PML regulon model is used to explain the effects of the PML protein and PML nuclear bodies on survival signaling as described in the text
Pondering the puzzle of PML (promyelocytic leukemia) nuclear bodies: Can we fit the pieces together using an RNA regulon?. Katherine L.B. Borden. Biochim Biophys Acta. ;1783(11):2145-2154. PMC2652867, F1

The PML regulon model is used to explain the effects of the PML protein and PML nuclear bodies on survival signaling as described in the text. This is the first model that provides an explanation for the transcriptional independence of PML promoted apoptosis []. Recent data indicate that eIF4E is a node in a regulon governing cellular proliferation and survival []. eIF4E can promote Akt activation in a NBS1 dependent manner []. Furthermore, eIF4E promotes the mRNA export (and in some cases also the translational efficiency) of several downstream effectors of Akt as shown. Proteins in blue have their levels upregulated at the mRNA export level by eIF4E []. Conversely, PML overexpression inhibits the production of these proteins by impairing eIF4E dependent mRNA export of their corresponding mRNAs []. Further, PML overexpression impairs Akt activation by inhibiting production of NBS1 through inhibiting eIF4E activity []. Thus PML overexpression impairs Akt signaling at (at least) two levels []. Green arrows indicate that the activity of the given factor is enhanced by Akt and conversely, red indicates that it is inhibited. For clarity of presentation, the complete Akt pathway and other possible feedback loops are not depicted.

Automatic matches of the figure's words to Homo sapiens gene names (unchecked): PML, EIF4E, GSK3B, SKP2, MDM2, MTOR, CCND1, CCNE1
